Pathway figure: Schema of the new arm of the DNA damage signaling pathway (DDR)
Paper: DNA-Damage-Induced Alternative Splicing of p53. Jing Chen, et al. Cancers (Basel). 2021 Jan;13(2):251. PMC7827558, F1
Candidate Homo sapiens genes, from OCR of the figure and alias matching: SRSF7, RPL26, CDYL, BCL6, SIRT1

Caption: Schema of the new arm of the DNA damage signaling pathway (DDR). Irradiation (IR) suppresses hSMG1 kinase activity, inactive hSMG1 releases from p53 pre-mRNA and allows ribosomal protein L26 (RPL26)–SRSF7 to bind, resulting in splicing to generate p53β. p53β is indispensable for induction of senescence markers after IR, perhaps through transcriptional repression. (Adapted from Chen et al., Cancer Discovery, 2017 []).
